Pathway figure: Roles of BMP signaling pathways during SNS development
Paper: BMP signaling regulates sympathetic nervous system development through  Smad4-dependent and -independent pathways. Yuka Morikawa, et al. Development. 2009 Nov 1;136(21):3575-3584. PMC2761108, F8
Candidate Homo sapiens genes, from OCR of the figure and alias matching: SMAD4, PHOX2B, GATA3, HAND2, ASCL1, DBH, TH

Caption: The roles of BMP signaling pathways during SNS development. Both Smad4-dependent and -independent pathways are involved in SNS development. The Smad4-independent pathway activates the paired homeobox factor Phox2b, which regulates the survival of precursors and the expressions of bHLH factor Hand2 and zinc finger factor Gata3. The Smad4-dependent pathway is not required for Ascl1 gene activation but is required for continued expression. Ascl1 regulates proliferation of neuroblasts but not their noradrenergic differentiation. Both pathways converge to regulate noradrenergic differentiation of sympathetic neurons.
